MNXR160884: Phospholipase A2 (18:2(9Z,12Z)/18:3(9Z,12Z,15Z)) (phosphatidylcholine)

Reaction: 1-18:2(9Z,12Z)-2-lysophosphatidylcholine (MNXM1091653) + (9Z,12Z,15Z)-octadecatrienoate (MNXM1108303) = Phosphatidylcholine(18:2(9Z,12Z)/18:3(9Z,12Z,15Z)) (MNXM1093783) + H2O (WATER)
Not balanced or not checked.
Compounds:
- 1-18:2(9Z,12Z)-2-lysophosphatidylcholine (MNXM1091653; biggM:1agpc182)
- (9Z,12Z,15Z)-octadecatrienoate (MNXM1108303; chebi:32387), C18H29O2, charge -1, SMILES CC/C=C\C/C=C\C/C=C\CCCCCCCC(=O)[O-]
- Phosphatidylcholine(18:2(9Z,12Z)/18:3(9Z,12Z,15Z)) (MNXM1093783; biggM:pc182n6183n3)
- H2O (WATER; mnx:WATER), H2O, charge 0, SMILES [H]O[H]

The same reaction in each source database:
- BiGG PLA2PC_LNA_ALNA_c (Phospholipase A2 (18:2(9Z,12Z)/18:3(9Z,12Z,15Z)) (phosphatidylcholine)): H+ + Alpha-Linolenic acid, C18:3, n-3 + 1-18:2(9Z,12Z)-2-lysophosphatidylcholine = H2O H2O + Phosphatidylcholine(18:2(9Z,12Z)/18:3(9Z,12Z,15Z))
